A biochemical reaction

Equation:
N6-Succino-2-amino-2'-deoxyadenylate <=> dZMP + Fumarate

Compounds:
  Fumarate (C00122, C4H4O4)
  N6-Succino-2-amino-2'-deoxyadenylate (C22395, C14H19N6O10P)
  dZMP (C22441, C10H15N6O6P)

Substrate-product pairs:
  N6-Succino-2-amino-2'-deoxyadenylate / dZMP (RC00444)

Pathways:
  Purine metabolism (map00230)

Name of this reaction: adenylosuccinate lyase
KEGG reaction R12851

Enzymes:
  adenylosuccinate lyase (EC 4.3.2.2)

Orthologs:
  adenylosuccinate lyase (purB, ADSL, K01756): human ADSL; budding yeast ADE13; Arabidopsis AT1G36280, AT4G18440; E. coli purB
